MNXR169749: reaction in the MetaNetX namespace

Reaction: PMF [side 1] + tetracosanoyl-CoA [side 1] + diphosphate [side 1] + AMP [side 1] = PMF [side 2] + tetracosanoate [side 2] + ATP [side 1] + CoA [side 1]
Mass and charge balanced. Transport between compartments.
Compounds:
- PMF (MNXM01; mnx:PMF), H, charge 1, SMILES [H+]
- tetracosanoyl-CoA (MNXM1104012; chebi:65052), C45H78N7O17P3S, charge -4, SMILES CCCCCCCCCCCCCCCCCCCCCCCC(=O)SCCNC(=O)CCNC(=O)[C@H](O)C(C)(C)COP(=O)([O-])OP(=O)([O-])OC[C@H]1O[C@@H](N2C=NC3=C2N=CN=C3N)[C@H](O)[C@@H]1OP(=O)([O-])[O-]
- diphosphate (MNXM11; chebi:33019), HO7P2, charge -3, SMILES [H]OP(=O)([O-])OP(=O)([O-])[O-]
- AMP (MNXM728294; chebi:456215), C10H12N5O7P, charge -2, SMILES NC1=NC=NC2=C1N=CN2[C@@H]1O[C@H](COP(=O)([O-])[O-])[C@@H](O)[C@H]1O
- tetracosanoate (MNXM3297; chebi:31014), C24H47O2, charge -1, SMILES CCCCCCCCCCCCCCCCCCCCCCCC(=O)[O-]
- ATP (MNXM3; chebi:30616), C10H12N5O13P3, charge -4, SMILES NC1=NC=NC2=C1N=CN2[C@@H]1O[C@H](COP(=O)([O-])OP(=O)([O-])OP(=O)([O-])[O-])[C@@H](O)[C@H]1O
- CoA (MNXM727276; chebi:57287), C21H32N7O16P3S, charge -4, SMILES CC(C)(COP(=O)([O-])OP(=O)([O-])OC[C@H]1O[C@@H](N2C=NC3=C2N=CN=C3N)[C@H](O)[C@@H]1OP(=O)([O-])[O-])[C@@H](O)C(=O)NCCC(=O)NCCS

The same reaction in each source database:
- Rhea 51832: tetracosanoate(out) + ATP(in) + CoA(in) + H(+)(out) = tetracosanoyl-CoA(in) + AMP(in) + diphosphate(in) + H(+)(in)
